MNXR202091: reaction in the MetaNetX namespace

Reaction: PMF [side 1] + 1-(9Z-octadecenoyl)-sn-glycero-3-phosphocholine [side 1] = PMF [side 2] + 1-(9Z-octadecenoyl)-sn-glycero-3-phosphocholine [side 2]
Mass and charge balanced. Transport between compartments.

The same reaction in each source database:
- Rhea 74411: 1-(9Z-octadecenoyl)-sn-glycero-3-phosphocholine(out) + H(+)(out) = 1-(9Z-octadecenoyl)-sn-glycero-3-phosphocholine(in) + H(+)(in)
